MNXR134084: beta-lactamase

Reaction: aztreonam (MNXM102946) + H2O (WATER) = Substituted beta-amino acid (MNXM740674)
Not balanced or not checked.
Compounds:
- aztreonam (MNXM102946; chebi:161680), C13H17N5O8S2, charge 0, SMILES C[C@H]1[C@H](NC(=O)/C(=N\OC(C)(C)C(=O)O)C2=CSC([NH3+])=N2)C(=O)N1S(=O)(=O)[O-]
- H2O (WATER; mnx:WATER), H2O, charge 0, SMILES [H]O[H]
- Substituted beta-amino acid (MNXM740674; sabiorkM:6865)
EC numbers: 3.5.2.6 (beta-lactamase)

The same reaction in each source database:
- SABIO-RK 9882: H2O + Aztreonam = Substituted beta-amino acid
